elfn1b (ZFIN:ZDB-GENE-080327-21)
GO-CAM causal activity model. Organism: Danio rerio.

Annotated activities:
- elfn1b has protein binding [physical interaction: PMID 19765300]